Organism: Arabidopsis thaliana
Source: AGRIS AtRegNet

Targets (2):
- VND7 (AT1G71930), vascular related NAC-domain protein 7: direct, Taylor-Teeples et al. 2014, PMID 25533953
- IRX6 (AT5G15630), COBRA-like extracellular glycosyl-phosphatidyl inositol-anchored protein family: direct, Taylor-Teeples et al. 2014, PMID 25533953

Regulon: ERF104 regulon
Regulator gene: AT5G61600, ethylene response factor 104
